marneral synthase
KEGG ortholog K16207
Symbol: MRN1
EC: 5.4.99.53

[Reactions catalysed]
- (S)-2,3-Epoxysqualene <=> Marneral (R09913)

[Pathways]
- Sesquiterpenoid and triterpenoid biosynthesis (map00909)
- Biosynthesis of secondary metabolites (map01110)

[Functional classification]
- Enzymes > 5. Isomerases > 5.4  Intramolecular transferases > 5.4.99  Transferring other groups > 5.4.99.53  marneral synthase

[Genes in model organisms]
- Arabidopsis thaliana (thale cress): MRN1

[Cross-references]
- GO: 0034074

[References]
- Field B et al. Formation of plant metabolic gene clusters within dynamic chromosomal regions. Proc Natl Acad Sci U S A 108:16116-21 (2011) doi:10.1073/pnas.1109273108
